IscR regulon
Enterobacter sp. 638, RegPrecise 3

Biological process: Iron-sulfur cluster biogenesis
Effector: Iron-sulfur cluster redox state
Regulator family: Rrf2
Regulator locus tag: Ent638_3028
Regulog: IscR - Enterobacteriales
Regulator type: Transcription factor
Regulation mode: activator (repressor)
Size: 10 genes in 3 operons
Method: comparative genomics reconstruction; positions are relative to the first gene's start codon

Regulated operons:
- nfuA. Site: ATACCCAAGTATTTTAGTCAACTAT at -37 (score 6.1). Genes: nfuA (Ent638_3827): NfuA Fe-S protein maturation.
- erpA. Site: ATACTTGAATGAATTACCAGGGTAT at -87 (score 5.1). Genes: erpA (Ent638_0696): ErpA, essential respiratory protein A / probable iron binding protein from the HesB_IscA_SufA family.
- iscR-iscS-iscU-iscA-hscB-hscA-fdx-yfhJ. Sites: ATACCTGACTAAAACAGTCAAGTAA at -131 (score 6.8); ATAGTTGACCAATTTAGTCGGGAAT at -106 (score 5.9). Genes: iscR (Ent638_3028): Iron-sulfur cluster regulator IscR; iscS (Ent638_3027): Cysteine desulfurase (EC 2.8.1.7), IscS subfamily; iscU (Ent638_3026): Iron-sulfur cluster assembly scaffold protein IscU; iscA (Ent638_3025): Iron binding protein IscA for iron-sulfur cluster assembly; hscB (Ent638_3024): co-chaperone protein HscB; hscA (Ent638_3023): Chaperone protein HscA; fdx (Ent638_3022): ferredoxin, 2Fe-2S type, ISC system; yfhJ (Ent638_3021): putative Fe-S cluster assembly protein.
